Curated chemical-gene interactions, Comparative Toxicogenomics Database
Organism: Mus musculus

The compound results in increased expression of mRNA:
- Cyp27a1, Cyp7a1, Cyp7b1, Klf15 (PMID 32639145)

The compound results in increased expression of protein:
- Cyp27a1, Cyp7a1, Cyp7b1, Klf15 (PMID 32639145)

The compound results in decreased expression of mRNA:
- Fgf15 (PMID 32639145)

The compound results in decreased expression of protein:
- Fgf15 (PMID 32639145)

Interactions in context:
- the compound affects the reaction [[Dietary Fats co-treated with Sodium Glutamate] affects the expression of ACACA mRNA] (PMID 26670228)
- the compound affects the reaction [[Dietary Fats co-treated with Sodium Glutamate] affects the expression of ELOVL6 mRNA] (PMID 26670228)
- the compound affects the reaction [[Dietary Fats co-treated with Sodium Glutamate] affects the expression of FASN1 mRNA] (PMID 26670228)
- KLF15 promotes the reaction [the compound results in decreased expression of FGF15 mRNA] (PMID 32639145)
- KLF15 promotes the reaction [the compound results in decreased expression of FGF15 protein] (PMID 32639145)
- the compound affects the reaction [[Dietary Fats co-treated with Sodium Glutamate] affects the expression of GPT protein] (PMID 26670228)
- 2-(4-morpholinyl)-8-phenyl-4H-1-benzopyran-4-one inhibits the reaction [the compound results in increased expression of KLF15 mRNA] (PMID 32639145)
- 2-(4-morpholinyl)-8-phenyl-4H-1-benzopyran-4-one inhibits the reaction [the compound results in increased expression of KLF15 protein] (PMID 32639145)
- the compound affects the reaction [[Dietary Fats co-treated with Sodium Glutamate] affects the expression of SREBF1 mRNA] (PMID 26670228)

Effects on cell and tissue processes:
- the compound results in increased activation of protein kinase B activity, in Ileum, Enteroendocrine Cells, Cell Line (PMID 32639145)
- the compound results in decreased bile acid and bile salt transport, in Ileum (PMID 32639145)
- the compound inhibits the reaction [Dietary Fats results in decreased cholesterol homeostasis], in Plasma (PMID 32639145)
- the compound inhibits the reaction [[Dietary Fats results in decreased cholesterol homeostasis] which results in increased abundance of Cholesterol], in Plasma (PMID 32639145)
- the compound affects the reaction [[Dietary Fats co-treated with Sodium Glutamate] affects inflammatory response], in Liver (PMID 26670228)
- the compound affects the reaction [[Dietary Fats co-treated with Sodium Glutamate] affects lipid biosynthetic process], in Liver (PMID 26670228)
- the compound results in increased positive regulation of bile acid secretion, in Liver (PMID 32639145)
- the compound results in increased positive regulation of bile acid secretion, in Serum (PMID 32639145)
- the compound inhibits the reaction [Dietary Fats results in increased positive regulation of cell size], in Adipocytes (PMID 32639145)
- the compound inhibits the reaction [Dietary Fats results in increased positive regulation of multicellular organism growth], in Body Regions (PMID 32639145)
- the compound affects the reaction [[Dietary Fats co-treated with Sodium Glutamate] affects triglyceride biosynthetic process], in Liver (PMID 26670228)
- the compound inhibits the reaction [Dietary Fats results in decreased triglyceride homeostasis], in Plasma (PMID 32639145)
- the compound inhibits the reaction [[Dietary Fats results in decreased triglyceride homeostasis] which results in increased abundance of Triglycerides], in Plasma (PMID 32639145)

Compound: 3-(4-(4-(3-methyl-1-phenyl-1H-pyrazol-5-yl)piperazin-1-yl)pyrrolidin-2-ylcarbonyl)thiazolidine (MeSH C579035)
